Equation: D-alanyl-D-alanine + UDP-N-acetyl-alpha-D-muramoyl-L-alanyl-gamma-D-glutamyl-meso-2,6-diaminopimelate + ATP = UDP-N-acetyl-alpha-D-muramoyl-L-alanyl-gamma-D-glutamyl-meso-2,6-diaminopimeloyl-D-alanyl-D-alanine + ADP + phosphate + H(+)
Participants:
- D-alanyl-D-alanine [D-alanyl-D-alanine zwitterion]: CHEBI:57822; formula C6H12N2O3, charge 0; SMILES C[C@@H]([NH3+])C(=O)N[C@H](C)C(=O)[O-]
- UDP-N-acetyl-alpha-D-muramoyl-L-alanyl-gamma-D-glutamyl-meso-2,6-diaminopimelate [UDP-N-acetyl-α-D-muramoyl-L-alanyl-D-γ-glutamyl-meso-2,6-diaminoheptanedioate(4−)]: CHEBI:83905; formula C35H51N7O26P2, charge -4; SMILES CC(=O)N[C@H]1[C@@H](OP(=O)([O-])OP(=O)([O-])OC[C@H]2O[C@@H](n3ccc(=O)[nH]c3=O)[C@H](O)[C@@H]2O)O[C@H](CO)[C@@H](O)[C@@H]1O[C@H](C)C(=O)N[C@@H](C)C(=O)N[C@H](CCC(=O)N[C@@H](CCC[C@@H]([NH3+])C(=O)[O-])C(=O)[O-])C(=O)[O-]
- ATP [ATP(4−)]: CHEBI:30616; formula C10H12N5O13P3, charge -4; SMILES Nc1ncnc2c1ncn2[C@@H]1O[C@H](COP(=O)([O-])OP(=O)([O-])OP(=O)([O-])[O-])[C@@H](O)[C@H]1O
- UDP-N-acetyl-alpha-D-muramoyl-L-alanyl-gamma-D-glutamyl-meso-2,6-diaminopimeloyl-D-alanyl-D-alanine [UDP-N-acetylmuramoyl-L-alanyl-γ-D-glutamyl-meso-2,6-diaminopimeloyl-D-alanyl-D-alaninate(4−)]: CHEBI:61386; formula C41H61N9O28P2, charge -4; SMILES CC(=O)N[C@H]1[C@@H](OP(=O)([O-])OP(=O)([O-])OC[C@H]2O[C@@H](n3ccc(=O)[nH]c3=O)[C@H](O)[C@@H]2O)O[C@H](CO)[C@@H](O)[C@@H]1O[C@H](C)C(=O)N[C@@H](C)C(=O)N[C@H](CCC(=O)N[C@@H](CCC[C@@H]([NH3+])C(=O)[O-])C(=O)N[C@H](C)C(=O)N[C@H](C)C(=O)[O-])C(=O)[O-]
- ADP [ADP(3−)]: CHEBI:456216; formula C10H12N5O10P2, charge -3; SMILES Nc1ncnc2c1ncn2[C@@H]1O[C@H](COP(=O)([O-])OP(=O)([O-])[O-])[C@@H](O)[C@H]1O
- phosphate [hydrogenphosphate]: CHEBI:43474; formula HO4P, charge -2; SMILES O=P([O-])([O-])O
- H(+) [hydron]: CHEBI:15378; formula H, charge 1; SMILES [H+]
Reaction SMILES (left to right): C[C@@H]([NH3+])C(=O)N[C@H](C)C(=O)[O-].CC(=O)N[C@H]1[C@@H](OP(=O)([O-])OP(=O)([O-])OC[C@H]2O[C@@H](N3C=CC(=O)NC3=O)[C@H](O)[C@@H]2O)O[C@H](CO)[C@@H](O)[C@@H]1O[C@H](C)C(=O)N[C@@H](C)C(=O)N[C@H](CCC(=O)N[C@@H](CCC[C@@H]([NH3+])C(=O)[O-])C(=O)[O-])C(=O)[O-].NC1=NC=NC2=C1N=CN2[C@@H]1O[C@H](COP(=O)([O-])OP(=O)([O-])OP(=O)([O-])[O-])[C@@H](O)[C@H]1O>>CC(=O)N[C@H]1[C@@H](OP(=O)([O-])OP(=O)([O-])OC[C@H]2O[C@@H](N3C=CC(=O)NC3=O)[C@H](O)[C@@H]2O)O[C@H](CO)[C@@H](O)[C@@H]1O[C@H](C)C(=O)N[C@@H](C)C(=O)N[C@H](CCC(=O)N[C@@H](CCC[C@@H]([NH3+])C(=O)[O-])C(=O)N[C@H](C)C(=O)N[C@H](C)C(=O)[O-])C(=O)[O-].NC1=NC=NC2=C1N=CN2[C@@H]1O[C@H](COP(=O)([O-])OP(=O)([O-])[O-])[C@@H](O)[C@H]1O.O=P([O-])([O-])O.[H+]
Status: approved, chemically balanced.

Enzymes curated in Swiss-Prot (16 proteins, 16 organisms):
- Escherichia coli (strain K12): murF (P11880; experimental; PMID:2186811)
- Bacillus subtilis (strain 168): murF (P96613; by sequence model)
- Borreliella burgdorferi (strain ATCC 35210 / DSM 4680 / CIP 102532 / B31) (Borrelia burgdorferi): murF (Q44777; by sequence model)
- Buchnera aphidicola subsp. Acyrthosiphon pisum (strain APS) (Acyrthosiphon pisum symbiotic bacterium): murF (P57315; by sequence model)
- Buchnera aphidicola subsp. Baizongia pistaciae (strain Bp): murF (Q89AQ1; by sequence model)
- Haemophilus influenzae (strain ATCC 51907 / DSM 11121 / KW20 / Rd): murF (P45061; by sequence model)
- Mycobacterium bovis (strain ATCC BAA-935 / AF2122/97): murF (P0A5L5; by sequence model)
- Mycobacterium leprae (strain TN): murF (O69556; by sequence model)
- Mycobacterium tuberculosis (strain ATCC 25618 / H37Rv): murF (P9WJL1; by sequence model)
- Mycobacterium tuberculosis (strain CDC 1551 / Oshkosh): murF (P9WJL0; by sequence model)
- Rickettsia conorii (strain ATCC VR-613 / Malish 7): murF (Q92H60; by sequence model)
- Rickettsia montanensis: murF (Q9AKP1; by sequence model)
- Rickettsia prowazekii (strain Madrid E): murF (O05953; by sequence model)
- Streptomyces toyocaensis: murF (O33804; by sequence model)
- Synechocystis sp. (strain ATCC 27184 / PCC 6803 / Kazusa): murF (P45450; by sequence model)
- Treponema pallidum (strain DSM 117211 / Nichols): murF (O83401; by sequence model)

Literature: PMID:11699883, PMID:2186811

Enzyme classification: EC 6.3.2.10, UDP-N-acetylmuramoyl-tripeptide--D-alanyl-D-alanine ligase
Gene Ontology function: GO:0008766 UDP-N-acetylmuramoylalanyl-D-glutamyl-2,6-diaminopimelate-D-alanyl-D-alanine ligase activity
Cross-references: EcoCyc UDP-NACMURALGLDAPAALIG-RXN; MetaCyc UDP-NACMURALGLDAPAALIG-RXN; KEGG R04617
Rhea entry RHEA:28374.
